Activation, Mineralocorticoid Receptor leads to Accumulation, Triglyceride
Key event relationship 3543, AOP-Wiki
Upstream event: Activation, Mineralocorticoid Receptor
Downstream event: Accumulation, Triglyceride

Part of:
- Mineralocorticoid Receptor Activation Leading to Increased Body Mass Index (AOP 580)